VPS73 (SGD:S000003072)
GO-CAM causal activity model. Organism: Saccharomyces cerevisiae S288C.

Annotated activities:
- VPS73 acts in transmembrane transport [PMID 17587872]
- VPS73 acts in protein targeting to vacuole [PMID 12134085]
- VPS73 has transmembrane transporter activity [PMID 17587872]
Other statements:
- VPS73 (located in fungal-type vacuole membrane) [PMID 26928762]
- VPS73 (located in mitochondrion) [PMID 16823961]